AURKA interactome and related signaling pathways
Targeting AURKA in Cancer: molecular mechanisms and opportunities for Cancer therapy. Ruijuan Du, et al. Mol Cancer. 2021;20:15. PMC7809767, F3

AURKA interactome and related signaling pathways. The interactome in the center is obtained through STRING database based on AURKA-interacted proteins mentioned in Table and Table . The interactome around are enriched pathway proteins. The left bottom literal statements are the alternative names of the molecular

Possible Homo sapiens genes, matched automatically to the figure's text: MDM2, SMAD4, AURKA, KCTD2, RALA, ZNF207, CTNNB1, LIMK2, PTPRD, TACC3, CPAP, LATS2, NF2, AJUBA, PRKCA, CENPA, SYNCRIP, NFKBIA, BCL2L11, GABPA, GABPB1, IKBKB, GSK3B
